Organism: Mus musculus
Source: CORUM
Purification: pull down
Reference: PMID 25336178

Subunits (4):
- Nfe2l2 (nuclear factor, erythroid derived 2, like 2): Nuclear factor erythroid 2-related factor 2
- Axin1 (axin 1): Axin-1
- Gsk3b (glycogen synthase kinase 3 beta): Glycogen synthase kinase-3 beta
- Btrc (beta-transducin repeat containing protein): F-box/WD repeat-containing protein 1A 

Complex: NRF2- Axin1-GSK-3beta-TrCP complex
Synonyms: Hepatocyte
Functions: cell redox homeostasis
